MNXR165336: reaction in the MetaNetX namespace

Reaction: 2 H(+) (MNXM1) + O2 (MNXM735438) + NADPH (MNXM738702) + roxarsone (III) (MNXM819596) = NADP(+) (MNXM5) + roxarsone (MNXM81132) + H2O (WATER)
Mass and charge balanced.
EC numbers: 1.20.1.M1

The same reaction in each source database:
- MetaCyc RXN1G01-63: dioxygen + roxarsone (III) + NADPH => H2O + roxarsone (V) + NADP+
